MNXR105831: Y+LAT2 Utilized transport

Reaction: L-alanine [side 1] + Na(+) [side 1] + L-ornithine [side 2] = L-alanine [side 2] + Na(+) [side 2] + L-ornithine [side 1]
Mass and charge balanced. Transport between compartments.
Compounds:
- L-alanine (MNXM1105732; chebi:57972), C3H7NO2, charge 0, SMILES C[C@H]([NH3+])C(=O)[O-]
- Na(+) (MNXM27; chebi:29101), Na, charge 1, SMILES [Na+]
- L-ornithine (MNXM741175; chebi:46911), C5H13N2O2, charge 1, SMILES [NH3+]CCC[C@H]([NH3+])C(=O)[O-]

The same reaction in each source database:
- BiGG r1919 (Y+LAT2 Utilized transport): L-Alanine [cytosol] + Sodium [cytosol] + Ornithine [extracellular] = Ornithine [cytosol] + L-Alanine [extracellular] + Sodium [extracellular]
- VMH r1919: Sodium [extracellular] + Ornithine [cytosol] + L-alanine [extracellular] => Sodium [cytosol] + L-alanine [cytosol] + Ornithine [extracellular]
